A biosynthetic gene cluster
Organism: Fusarium graminearum PH-1 (NCBI taxon 229533)
Biosynthetic class: PKS
Locus: CM000574.1, positions 7509000-7538000. Evidence linking the locus to the compound: Knock-out studies
Annotation: completeness unknown, quality questionable.

Genes, in cluster order
FGSG_02320 (ESU07744.1; 398 aa, - strand): hypothetical protein
FGSG_02321 (ESU07745.1; 506 aa, + strand): hypothetical protein. predicted role: biosynthetic, additional
FGSG_02322 (ESU07746.1; 544 aa, - strand): hypothetical protein. predicted role: transport
FGSG_02323 (ESU07747.1; 670 aa, + strand): hypothetical protein
FGSG_02324 (ESU07748.1; 2067 aa, - strand): hypothetical protein. predicted role: biosynthetic; domain order SAT - PKS_KS(Iterative-KS) - PKS_AT - PT - PP-binding - Thioesterase
FGSG_02325 (ESU07749.1; 152 aa, + strand): hypothetical protein
FGSG_02326 (ESU07750.1; 439 aa, - strand): hypothetical protein. predicted role: biosynthetic, additional
FGSG_02327 (ESU07751.1; 527 aa, + strand): hypothetical protein. predicted role: biosynthetic, additional; domains FMO-like, Pyr_redox_2
FGSG_02328 (ESU07752.1; 677 aa, - strand): hypothetical protein
FGSG_02329 (ESU07753.1; 407 aa, + strand): hypothetical protein
FGSG_02330 (ESU07754.1; 602 aa, - strand): hypothetical protein

References: PMID 16879655, doi:10.1016/j.toxlet.2017.12.008, doi:10.3390/toxins8120355

This cluster makes aurofusarin (MIBiG BGC0002709).

Compounds
aurofusarin: SMILES CC1=CC(=O)C2=C(O1)C=C3C(=C2O)C(=O)C(=C(C3=O)OC)C4=C(C(=O)C5=CC6=C(C(=O)C=C(O6)C)C(=C5C4=O)O)OC; bioactivity: cytotoxic at 1.0 micromolar, antibacterial at 8.0 micromolar; database ids npatlas:NPA006538